# spectinabilin polyketide synthase system NorA
KEGG ortholog K23747
Symbol: norA
EC: 2.3.1.290

Functional classification
* KEGG Orthology (KO) > Brite Hierarchies > Protein families: metabolism > Polyketide biosynthesis proteins
* Enzymes > 2. Transferases > 2.3  Acyltransferases > 2.3.1  Transferring groups other than aminoacyl groups > 2.3.1.290  spectinabilin polyketide synthase system
* Polyketide biosynthesis proteins > Polyketide synthase (PKS) > Modular type I PKS > cis-AT PKS > Spectinabilin PKS

Cross-references
* COG: COG3321 COG1028

References
* Traitcheva N et al. Non-colinear polyketide biosynthesis in the aureothin and neoaureothin pathways: an evolutionary perspective. Chembiochem 8:1841-9 (2007) doi:10.1002/cbic.200700309
